A compound

Properties:
Formula: C60H94O28
Exact mass: 1262.5932
Mol weight: 1263.37

Reactions:
Quillaic acid 3-O-alpha-L-rhamnosyl-1,3-(beta-D-galactosyl-1,2)-beta-D-glucuronide-28-O-beta-D-fucoside + UDP-L-rhamnose <=> this compound + UDP (R13158, EC 2.4.1.-)
this compound + UDP-D-xylose <=> Quillaic acid 3-O-alpha-L-rhamnosyl-1,3-(beta-D-galactosyl-1,2)-beta-D-glucuronide-28-O-beta-D-xylosyl-1,4-alpha-L-rhamnosyl-1,2-beta-D-fucoside + UDP (R13160, EC 2.4.2.-)

Pathways:
Biosynthesis of various plant secondary metabolites (map00999)

Name of this compound: Quillaic acid 3-O-alpha-L-rhamnosyl-1,3-(beta-D-galactosyl-1,2)-beta-D-glucuronide-28-O-alpha-L-rhamnosyl-1,2-beta-D-fucoside
KEGG compound C22659
Also called: Quillaic acid 3-O-alpha-L-Rha-(1->3)-[beta-D-Gal-(1->2)]-beta-D-GlcA-28-O-alpha-L-Rha-(1->2)-beta-D-Fuc

Cross-references:
PubChem: 497620018
